Regulated entity: RIPK2
Type: protein
Organism: Homo sapiens
Identifier: O43353
Protein name: Receptor-interacting serine/threonine-protein kinase 2

Curated causal relations that act on it:
ITCH (E3 ubiquitin-protein ligase Itchy homolog) up-regulates the activity of RIPK2 by binding.
  Evidence (PMID 40185717; Homo sapiens, HCT-116 cell): ITCH preferentially binds to RIPK2, promoting its K63-linked ubiquitination while simultaneously protecting YAP protein levels and maintaining its nuclear localization in CRC cells.

NOD2 (Nucleotide-binding oligomerization domain-containing protein 2) up-regulates the activity of RIPK2 by binding.
  Evidence (PMID 17355968; Homo sapiens): The function of NOD2 could be to recruit RICK at the plasma membrane to form an active complex able to activate part of the NF-κB pathway. NOD2 induces a membrane recruitment of RICK that is dependent on a CARD-CARD interaction.

LRRK2 (Leucine-rich repeat serine/threonine-protein kinase 2) up-regulates the activity of RIPK2 by phosphorylation at Ser176 (KWRMMSLsQSRSSKS).
  Evidence (PMID 27830463; Homo sapiens): Altogether, our results indicate a scenario that LRRK2 physically interacts with Rip2 and promotes phosphorylation of Rip2. Taken together, our results show that LRRK2 enhances Rip2 activity by promoting the phosphorylation of Rip2 at Ser176.

RIPK2 (Receptor-interacting serine/threonine-protein kinase 2) up-regulates the activity of RIPK2 by phosphorylation at Ser176 (KWRMMSLsQSRSSKS).
  Evidence (PMID 16824733; Homo sapiens): In summary, our results indicate that s176 is a regulatory autophosphorylation site for rip2 and that s176 phosphorylation can be used to monitor the activation state of rip2.

BIRC2 (Baculoviral IAP repeat-containing protein 2) up-regulates the activity of RIPK2 by polyubiquitination.
  Evidence (PMID 21931591; Homo sapiens, HEK-293 cell): CIAP1/2 are direct E3 ligases conjugating diverse types of ubiquitin chains to receptor interacting proteins kinases 1 to 4 (RIP1-4).Together, our results demonstrate that depleting cIAP1/2 inhibits RIP1-4 mediated NF-kB activation without affecting RIP auto-phosphorylation.

BIRC3 (Baculoviral IAP repeat-containing protein 3) up-regulates the activity of RIPK2 by polyubiquitination.
  Evidence (PMID 21931591; Homo sapiens, HEK-293 cell): CIAP1/2 are direct E3 ligases conjugating diverse types of ubiquitin chains to receptor interacting proteins kinases 1 to 4 (RIP1-4).Together, our results demonstrate that depleting cIAP1/2 inhibits RIP1-4 mediated NF-kB activation without affecting RIP auto-phosphorylation.

LUBAC (complex: RNF31, RBCK1) up-regulates the activity of RIPK2 by polyubiquitination at Lys61 (PLLDSERkDVLREAE).
  Evidence (PMID 33935757; Homo sapiens, epithelial stem cell): RIPK2 is subjected to N-terminal methionine (Met1)-linked polyubiquitination by LUBAC after the interaction between RIPK2 and XIAP. Thus, K63-linked polyubiquitination and recruitment of LUBAC are indispensable steps for NF-κB activation by RIPK2.

IFNG (Interferon gamma) increases the expression of RIPK2 by transcriptional regulation (indirect).
  Evidence (PMID 18647246; Homo sapiens): NOD2, toll-like receptor 4 (TLR4) and the adapter protein receptor-interacting protein 2 (RIP2) are induced by tumor-necrosis factor-alpha (TNF-alpha) and interferon-gamma (IFN-gamma) in the bronchial epithelial cell line BEAS-2B.

TNF (Tumor necrosis factor) increases the expression of RIPK2 by transcriptional regulation (indirect).
  Evidence (PMID 18647246; Homo sapiens): NOD2, toll-like receptor 4 (TLR4) and the adapter protein receptor-interacting protein 2 (RIP2) are induced by tumor-necrosis factor-alpha (TNF-alpha) and interferon-gamma (IFN-gamma) in the bronchial epithelial cell line BEAS-2B.

PELI3 (E3 ubiquitin-protein ligase pellino homolog 3) up-regulates the activity of RIPK2 by ubiquitination.
  Evidence (PMID 23892723; Homo sapiens, intestinal epithelial cell): Pellino3 directly bound to the kinase RIP2 and catalyzed its ubiquitination

XIAP (E3 ubiquitin-protein ligase XIAP) up-regulates the activity of RIPK2 by ubiquitination at Lys61 (PLLDSERkDVLREAE).
  Evidence (PMID 31350258; Homo sapiens, HeLa cell): XIAP is the essential E3 for RIPK2 ubiquitination and interacts with RIPK2 through its baculoviral IAP-repeat (BIR).

ATG16L1 (Autophagy-related protein 16-1) down-regulates the activity of RIPK2 by binding.
  Evidence (PMID 33935757; Homo sapiens, epithelial stem cell): In human monocyte-derived dendritic cells, NOD2 activation by MDP induced physical interaction between ATG16L1 and RIPK2 and negatively regulated NF-κB activation. It is important to note that ATG16L1 acts synergistically with IRF4 to inhibit RIPK2 polyubiquitination.

IRF4 (Interferon regulatory factor 4) down-regulates the activity of RIPK2 by binding.
  Evidence (PMID 24670424; Homo sapiens, HEK-293T cell): These studies demonstrate that inhibition of RICK (RIPK2) polyubiquitination by IRF4 involves polyubiquitination of the kinase domain of RICK and this inhibition is facilitated by binding of IRF4 to the kinase and/or intermediate domains of RICK.

hsa-miR-150-5p (microRNA) represses the expression of RIPK2 by post transcriptional regulation.
  Evidence (PMID 26391398; Mus musculus, RAW-264.7 cell): MiR-150 was identified as the Ac 2 PIM-sensitive miRNAs that targeted RIP2. Furthermore, macrophages transfected with specific miR-150 inhibitors either failed to reduce RIP2 expression and in the presence of Ac 2 PIM

ZNRF4 (E3 ubiquitin-protein ligase ZNRF4) destabilizes RIPK2 by ubiquitination.
  Evidence (PMID 28656966; Homo sapiens): Collectively, ZNRF4 degrades RIP2 protein by targeting the RIP2CARD domain in an E3-ubiquitin ligase activity dependent manner. Here we show that ZNRF4 induces K48-linked ubiquitination of RIP2 and promotes RIP2 degradation.